long-chain-(3R)-3-hydroxyacyl-[acyl-carrier protein] hydro-lyase (long-chain trans-2-enoyl-[acyl-carrier protein]-forming)
KEGG reaction R13260

Equation:
Long-chain (3R)-3-hydroxyacyl-[acyl-carrier protein] <=> Long-chain trans-2-enoyl-[acyl-carrier protein] + H2O

Compounds:
* H2O (C00001, H2O)
* Long-chain (3R)-3-hydroxyacyl-[acyl-carrier protein] (C22859, C5H8O2SR2)
* Long-chain trans-2-enoyl-[acyl-carrier protein] (C22860, C5H6OSR2)

Substrate-product pairs:
* Long-chain (3R)-3-hydroxyacyl-[acyl-carrier protein] / Long-chain trans-2-enoyl-[acyl-carrier protein] (RC01095)

Pathways:
* Mycolic acid biosynthesis (map00074)
* Metabolic pathways (map01100)
* Biosynthesis of secondary metabolites (map01110)

Modules:
* Meromycolic acid biosynthesis, initiation and elongation FAS II (KasA) (M00885)
* Meromycolic acid biosynthesis, initiation and elongation FAS II (KasA and KasB) (M00886)

Enzymes:
* (EC 4.2.1.-)

Orthologs:
* meromycolic acid (3R)-3-hydroxyacyl-[acyl-carrier protein] dehydratase HadA (hadA, K27071)
* meromycolic acid (3R)-3-hydroxyacyl-[acyl-carrier protein] dehydratase HadB (hadB, K27072)
* meromycolic acid (3R)-3-hydroxyacyl-[acyl-carrier protein] dehydratase HadAB (hadAB, K27689)

Comment:
* general reaction

References:
* Sacco E et al. The missing piece of the type II fatty acid synthase system from Mycobacterium tuberculosis. Proc Natl Acad Sci U S A 104:14628-33 (2007) PMID:17804795
* Takayama K et al. Pathway to synthesis and processing of mycolic acids in Mycobacterium tuberculosis. Clin Microbiol Rev 18:81-101 (2005) PMID:15653820
* Cantaloube S et al. The Mycobacterium tuberculosis FAS-II dehydratases and methyltransferases define  the specificity of the mycolic acid elongation complexes. PLoS One 6:e29564 (2011) PMID:22216317
